RLN3: pathway-derived functional interactions
Reactome functional interaction network. Organism: Homo sapiens.

- RLN3 is acted on by [catalysis, same complex, shared input] GNAS, GNB1, GNG2.
- RLN3 is acted on by [catalysis, shared input] ADORA2B.
- RLN3 is functionally linked, without direction, to [same complex, shared input] GNAI1, GNAI2, GNAI3, GNAT3, RXFP1, RXFP3, RXFP4.
- RLN3 is inhibited by (-) [inhibition] GPSM1, GPSM3.